Organism: Xenopus laevis
Source: iPTMnet
Note: the organism is that of the substrates

Substrates (phosphorylation sites) (1):
- cep63.L (centrosomal protein 63kDa L homeolog): S560 (UniProt); PMID 19182792

Enzyme: atm
